Escherichia coli K-12 MG1655: enzymatic reactions outside pathways, EC 5.3

Source: EcoCyc

Reactions:
- enol-oxaloacetate => oxaloacetate (EC 5.3.2.2; OXALOACETATE-TAUTOMERASE-RXN)
   enzyme: oxaloacetate keto-enol-isomerase, encoded by fumA (b1612); Km enol-oxaloacetate 100 µM; kcat enol-oxaloacetate 30 /s; evidence: experimental, PMID 8422384
- hydroxypyruvate <=> tartronate semialdehyde (EC 5.3.1.22; RXN0-305)
   enzyme: hydroxypyruvate isomerase, encoded by hyi (b0508); Km hydroxypyruvate 12500 µM; evidence: experimental, PMID 10561547
- aldehydo-D-mannose <=> keto-D-fructose (EC 5.3.1.7; MANNOSE-ISOMERASE-RXN)
   enzyme: mannose isomerase, encoded by yihS (b3880); inhibited by Co2+, ATP, dATP, Cu2+, Fe3+, ADP; evidence: experimental, PMID 18328504
- 5-dehydro-4-deoxy-D-glucuronate <=> 3-deoxy-D-glycero-2,5-hexodiulosonate (EC 5.3.1.17; 5.3.1.17-RXN)
   enzyme: 5-dehydro-4-deoxy-D-glucuronate isomerase, encoded by kduI (b2843); evidence: experimental, PMID 25605731
- a protein with incorrect disulfide bonds => a protein with correct disulfide bonds (EC 5.3.4.1; 5.3.4.1-RXN; location: cytosol, periplasmic space (sensu Gram-negative Bacteria))
   enzyme: protein disulfide isomerase, encoded by dsbG (b0604); evidence: experimental, PMID 10075670. Note: DsbG overexpression partially complements a dsbC null strain for expression of multiple disulfide-containing heterologous proteins which is suggestive of disulfide bond isomerization activity, however deletion of dsbG does not effect the level of these same proteins [PMID 10075670]
   enzyme: protein disulfide isomerase, encoded by dsbC (b2893); evidence: experimental, PMID 8168498
